MNXR195844: R05410

Reaction: 2-Hydroxy-4-(1-oxo-1,3-dihydro-2H-inden-2-ylidene)-but-2-enoic acid (MNXM1371593) + H(+) (MNXM1) = 3,4-dihydroxyfluorene (MNXM5497) + O2 (MNXM735438)
Mass and charge balanced.
Compounds:
- 2-Hydroxy-4-(1-oxo-1,3-dihydro-2H-inden-2-ylidene)-but-2-enoic acid (MNXM1371593; seedM:cpd04853), C13H9O4, charge -1, SMILES O=C([O-])C(=O)C=CC1C(=O)CC2=CC=CC=C21
- H(+) (MNXM1; mnx:PROTON), H, charge 1, SMILES [H+]
- 3,4-dihydroxyfluorene (MNXM5497; chebi:28752), C13H10O2, charge 0, SMILES OC1=CC=C2CC3=CC=CC=C3C2=C1O
- O2 (MNXM735438; chebi:15379), O2, charge 0, SMILES O=O
EC numbers: 1.13.11.-

The same reaction in each source database:
- ModelSEED rxn03710 (R05410): O2 + 3,4-Dihydroxyfluorene = H+ + 2-Hydroxy-4-(1-oxo-1,3-dihydro-2H-inden-2-ylidene)-but-2-enoic acid
